Pathway figure: Antioxidant response favors Leishmania parasites survival, limits inflammation and reprograms the host cell metabolism
Paper: The antioxidant response favors Leishmania parasites survival, limits inflammation and reprograms the host cell metabolism. Marta Reverte, et al. PLoS Pathog. 2021 Mar;17(3):e1009422. PMC7993605, F8
Possible Homo sapiens genes, matched automatically to the figure's text: CYBB, KEAP1, NFKB1, NFKB2, REL, RELA, RELB, TNF

Caption: During infection with Lgy parasites, the NRF2 pathway is activated independently of LRV1 by the production of oxidative species by NOX2. NOX2 activation triggers PKCδ phosphorylation by SFK resulting in the release of NRF2 from its negative regulator KEAP1. Stabilized NRF2 translocates to the nucleus favoring the antioxidant response. Concomitantly, stabilized NRF2 blocks the induced pro-inflammatory response activated by LRV1. Thus, NRF2 activation results in activation of the antioxidant response and restriction of the pro-inflammatory response in Lgy infection.
